Pathway: glycine biosynthesis
Organism: Francisella tularensis subsp. tularensis (strain SCHU S4 / Schu 4)

Class: Amino-acid biosynthesis

Sub-pathway: glycine from L-serine
Step 1 of 1: Serine hydroxymethyltransferase, gene glyA (FTT_1241), UniProt Q5NFJ3, EC 2.1.2.1
  (6R)-5,10-methylene-5,6,7,8-tetrahydrofolate + glycine + H2O = (6S)-5,6,7,8-tetrahydrofolate + L-serine [RHEA:15481]
  Cofactors: pyridoxal 5'-phosphate
  Location: Cytoplasm
  Function: Catalyzes the reversible interconversion of serine and glycine with tetrahydrofolate (THF) serving as the one-carbon carrier. This reaction serves as the major source of one-carbon groups required for the biosynthesis of purines, thymidylate, methionine, and other important biomolecules. Also exhibits THF-independent aldolase activity toward beta-hydroxyamino acids, producing glycine and aldehydes, via a retro-aldol mechanism.
  Evidence for the pathway: by sequence model
